a 12-hydroxyjasmonyl-L-alpha-amino acid + reduced [NADPH--hemoprotein reductase] + O2 = a 12-oxojasmonyl-L-alpha-amino acid + oxidized [NADPH--hemoprotein reductase] + 2 H2O + H(+)
Rhea reaction RHEA:55060

Left side:
- a 12-hydroxyjasmonyl-L-alpha-amino acid [N-(12-hydroxyjasmonyl)-L-α-amino acid anion]: CHEBI:138374; formula C14H19NO5R, charge -1; SMILES *[C@H](NC(=O)CC1CCC(=O)C1C/C=C\CCO)C(=O)[O-]
- reduced [NADPH--hemoprotein reductase]: GENERIC:11964; reactive part FMNH2 (CHEBI:57618)
- O2 [dioxygen]: CHEBI:15379; formula O2, charge 0; SMILES O=O
Right side:
- a 12-oxojasmonyl-L-alpha-amino acid [N-(12-oxojasmonyl)-L-α-amino acid anion]: CHEBI:138463; formula C14H17NO5R, charge -1; SMILES *[C@H](NC(=O)CC1CCC(=O)C1C/C=C\CC=O)C(=O)[O-]
- oxidized [NADPH--hemoprotein reductase]: GENERIC:11965; reactive part FMN (CHEBI:58210)
- H(+) [hydron]: CHEBI:15378; formula H, charge 1; SMILES [H+]
- 2 x H2O [water]: CHEBI:15377; formula H2O, charge 0; SMILES O
Reaction SMILES (left to right): *[C@H](NC(=O)CC1CCC(=O)C1C/C=C\CCO)C(=O)[O-].CC1=C(C)C=C2C(=C1)NC1=C(NC(=O)NC1=O)N2C[C@H](O)[C@H](O)[C@H](O)COP(=O)([O-])[O-].O=O>>*[C@H](NC(=O)CC1CCC(=O)C1C/C=C\CC=O)C(=O)[O-].CC1=C(C)C=C2C(=C1)/N=C1/C(=O)[N-]C(=O)N=C1N2C[C@H](O)[C@H](O)[C@H](O)COP(=O)([O-])[O-].[H]O[H].[H]O[H].[H+]
Status: approved, chemically balanced.
Cross-references: MetaCyc RXN-18491; KEGG R11808
Comment: RHEA:55060 part of RHEA:55056

Literature: PMID:27459369, PMID:22215670, PMID:26164240
